Organism: Rattus norvegicus
Source: PhosphoSitePlus regulatory sites

Modified sites with a known effect (1):
- S350 phosphorylation: GRRGRLPsKPKQPPD | function: molecular association, regulation | process: apoptosis, inhibited | protein binding: 14-3-3 beta (induced) | other binding: DNA (induced) | PMID 11438550; 16835233

Protein: Nr4a1 (nuclear receptor subfamily 4, group A, member 1)
Protein type: Apoptosis; DNA-binding; Nuclear receptor
UniProt: P22829
